Monobactam biosynthesis  - general in Dolosigranulum pigrum
Subsystem of iDPM21RW: Model of Dolosigranulum pigrum 83VPs KB5 (BioModels MODEL2012220003), a genome-scale metabolic model of Dolosigranulum pigrum. It holds 1 reaction and 1 gene.

1. Sulfate adenylyltransferase, EC 2.7.7.4
   ATP + H+ + Sulfate → Adenosine 5'-phosphosulfate + Diphosphate  (cytosol)
   Genes: WP_004635545.1
   Rhea 18133, 18134; KEGG R00529; MetaNetX MNXR104240